PARD3: innate immunity interactions
Curated in InnateDB. Organism: Homo sapiens.

Complex of 3 interactors (physical association). anti bait coimmunoprecipitation, endothelial cell, PMID 17057644
Complex of 3 interactors (physical association). pull down, endothelial cell, PMID 17057644
Complex of 5 interactors (physical association). anti bait coimmunoprecipitation, epithelial cell, colorectal adenocarcinoma cell line, PMID 12725730